Organism: Oryza sativa subsp. indica (Rice)

Member: Leucoanthocyanidin dioxygenase 1, gene ANS1, UniProt A2WQ39, EC 1.14.20.4
  a (2R,3S,4S)-leucoanthocyanidin + 2-oxoglutarate + O2 = a 4-H-anthocyanidin with a 3-hydroxy group + succinate + CO2 + 2 H2O [RHEA:54432] PMID:17157544
  Cofactors: L-ascorbate, Fe(2+)
  Function: Involved in anthocyanin and protoanthocyanidin biosynthesis by catalyzing the oxidation of leucoanthocyanidins into anthocyanidins. Is able to synthesize anthocyanin pigments from leucoanthocyanidins in aleurone tissue. Converts dihydroquercetin to quercetin in vitro.
  Evidence for the pathway: curator inference
Member: Malvidin galactosylase UGT88C3, gene UGT88C3, UniProt A2YLQ6, EC 2.4.1.-
  malvidin + UDP-alpha-D-galactose => malvidin 3-O-beta-D-galactoside + UDP + H(+) [RHEA:74131]
  Location: Endoplasmic reticulum. Nucleus
  Function: UDP-glycosyltransferase which uses UDP-galactose and malvidin as substrates to catalyze the biosynthesis of malvidin 3-O-galactoside, an anthocyanin conferring purple pigmentation.
  Evidence for the pathway: by similarity

Pathway: anthocyanin biosynthesis (pigment biosynthesis) in Oryza sativa subsp. indica (Rice).
